Text mining of the figure suggests these Caenorhabditis elegans genes: hsp-60, haf-1, hsp-70, dve-1, ubl-5

Caption: Model of the mitochondrial Unfolded Protein Response (MT-UPR). Misregulation of import of nuclearly encoded mitochondrial proteins, misregulation of mitochondrial gene expression or damage of mtDNA or mitochondrially localized proteins can cause the accumulation of misfolded or damaged proteins leading to mitochondrial stress. The MT-UPR pathway is thought to restore protein folding homeostasis in MT. This pathway has been described in mammalian cells and in C. elegans. Proteins shown in gray are shared between the two models. Proteins in yellow are unique to the mammalian model and proteins in green have only been described in C. elegans.
Paper: Unfolded protein stress in the endoplasmic reticulum and mitochondria: a role in neurodegeneration. Sebastián Bernales, et al. Front Aging Neurosci. 2012;4:5. PMC3336107, F3
Pathway figure: Model of the mitochondrial Unfolded Protein Response (MT-UPR)
